Relations of Homo sapiens TAF3 in Comparative Toxicogenomics Database, through Pathway Commons

TAF3 is affected by 5-fluorouracil [PMID 16584549]; FR900359 [PMID 37730182]; aflatoxin B1 [PMID 27153756]; benzo[a]pyrene [PMID 27901495]; caffeine [PMID 35688186]; carbamazepine [PMID 24752500]; cisplatin [PMID 27392435]; diclofenac [PMID 24752500]; dicrotophos [PMID 28302478]; doxorubicin [PMID 29803840]; ethyl methanesulfonate [PMID 23649840]; formaldehyde [PMID 20655997, 23649840]; gold molecular entity [PMID 34973136]; hydroquinone [PMID 31256213]; methyl methanesulfonate [PMID 23649840]; paracetamol [PMID 22230336]; quercetin [PMID 21632981]; silicon dioxide [PMID 25895662]; sunitinib [PMID 31533062]; titanium dioxide [PMID 34973136]; urethane [PMID 28818685]; valproic acid [PMID 25979313, 29154799].